ATP + D-Ribose 5-phosphate = AMP + D-5-Phospho-ribosyl 1-diphosphate ( Pentose phosphate cycle )

Organism: Homo sapiens
Source: INOH (Pathway Commons 12)

Steps:

Step 1: Phosphorylation
Equation: D-Ribose 5-phosphate + ATP <=> AMP + D-5-Phospho-ribosyl 1-diphosphate
Location: cell
Catalyst: PRPS1 | PRPS2 | PRPS1L1
Where:
  D-5-Phospho-ribosyl 1-diphosphate = 5-O-phosphono-alpha-D-ribofuranosyl diphosphate
Follows, from another pathway: D-Ribose 5-phosphate = D-Ribulose 5-phosphate ( Pentose phosphate cycle ); D-Sedoheptulose 7-phosphate + D-Glyceraldehyde 3-phosphate = D-Ribose 5-phosphate + D-Xylulose 5-phosphate ( Pentose phosphate cycle ); D-Ribose 1-phosphate = D-Ribose 5-phosphate ( Pentose phosphate cycle )

Genes (2): PRPS1L1, PRPS2
Rattus norvegicus genes: Prps1